MNXR193434: reaction in the MetaNetX namespace

Reaction: (2S)-2-amino-3-[(3Z)-indol-3-ylidene]propanoate (MNXM1132485) + H2O2 (MNXM732620) = O2 (MNXM735438) + L-tryptophan (MNXM741553)
Mass and charge balanced.
Compounds:
- (2S)-2-amino-3-[(3Z)-indol-3-ylidene]propanoate (MNXM1132485; metacycM:CPD-23660), C11H10N2O2, charge 0, SMILES [NH3+][C@@H](/C=C1\C=NC2=C1C=CC=C2)C(=O)[O-]
- H2O2 (MNXM732620; chebi:16240), H2O2, charge 0, SMILES [H]OO[H]
- O2 (MNXM735438; chebi:15379), O2, charge 0, SMILES O=O
- L-tryptophan (MNXM741553; chebi:57912), C11H12N2O2, charge 0, SMILES [NH3+][C@@H](CC1=CNC2=C1C=CC=C2)C(=O)[O-]

The same reaction in each source database:
- MetaCyc RXN-21812: L-tryptophan + dioxygen => (2S)-2-amino-3-[(3Z)-indol-3-ylidene]propanoate + hydrogen peroxide
